Biotin biosynthesis in Hydrogenovibrio crunogenus (strain DSM 25203 / XCL-2) (Thiomicrospira crunogena)

Class: Cofactor biosynthesis

Member: 8-amino-7-oxononanoate synthase, gene bioF (Tcr_1979), UniProt Q31E54, EC 2.3.1.47
  6-carboxyhexanoyl-[ACP] + L-alanine + H(+) = (8S)-8-amino-7-oxononanoate + holo-[ACP] + CO2 [RHEA:42288]
  Cofactors: pyridoxal 5'-phosphate
  Function: Catalyzes the decarboxylative condensation of pimeloyl-[acyl-carrier protein] and L-alanine to produce 8-amino-7-oxononanoate (AON), [acyl-carrier protein], and carbon dioxide.
  Evidence for the pathway: by sequence model

Sub-pathway: biotin from 7,8-diaminononanoate
Step 2 of 2: Biotin synthase, gene bioB (Tcr_1978), UniProt Q31E55, EC 2.8.1.6
  (4R,5S)-dethiobiotin + (sulfur carrier)-SH + 2 reduced [2Fe-2S]-[ferredoxin] + 2 S-adenosyl-L-methionine = (sulfur carrier)-H + biotin + 2 5'-deoxyadenosine + 2 L-methionine + 2 oxidized [2Fe-2S]-[ferredoxin] [RHEA:22060]
  Cofactors: [4Fe-4S] cluster, [2Fe-2S] cluster
  Evidence for the pathway: by sequence model
